Relations between molecules in a Saccharomyces cerevisiae pathway from KEGG.
Pathway Commons derived these pairs by rule from the database's reactions. Any PMIDs belong to those reactions, and may not test the pair.

ARG2 catalyses a step that precedes the step catalysed by PRO1.
PRO1 catalyses a step that precedes the step catalysed by ARG2.
Each of coenzyme A, acetyl-CoA, N-Acetyl-L-glutamate is consumed under control of ARG2.
Each of (N(omega)-L-arginino)succinic acid, adenosine 5'-monophosphate, L-citrulline, L-aspartic acid is consumed under control of ARG1.
L-glutamic acid is consumed under control of ARG2, PRO1.
L-gamma-glutamyl phosphate is consumed under control of PRO1.
4-guanidinobutanamide is consumed under control of AMD2.
4-Acetamidobutanoate is used to produce 4-acetamidobutanal.
coenzyme A is used to produce acetyl-CoA [PMID 1371749, 1679347, 2188967, 3709573, 8656081, 10679936 and 14 more]; L-glutamic acid.
acetyl-CoA is used to produce coenzyme A [PMID 1339386, 2351134, 3709573, 4721607, 7911016, 7913309 and 46 more]; N-Acetyl-L-glutamate [PMID 12459178, 15050968]; N-Acetyl-L-glutamate.
S-adenosyl-L-methionine is used to produce S-adenosylmethioninamine [PMID 10029540, 11583147].
S-adenosylmethioninamine is used to produce S-adenosyl-L-methionine; spermidine [PMID 2069720]; 5'-S-methyl-5'-thioadenosine [PMID 2069720, 7546290].
(N(omega)-L-arginino)succinic acid is used to produce ATP, L-arginine, L-aspartic acid, L-citrulline, fumaric acid.
L-ornithine is used to produce L-arginine, L-glutamic acid, N(2)-acetyl-L-ornithine, putrescine; L-citrulline [PMID 6372096, 11237854]; L-glutamic 5-semialdehyde [PMID 1737786, 6819292, 9514741].
L-glutamic acid is used to produce 2-oxoglutaric acid, C03912, C05947, L-gamma-glutamyl phosphate, L-glutamic 5-semialdehyde, L-glutamine, L-ornithine, N-Acetyl-L-glutamate, ammonia, coenzyme A.
adenosine 5'-monophosphate is used to produce ATP, L-aspartic acid, L-citrulline.
ammonia is used to produce L-glutamic acid, L-glutamine, creatinine, urea-1-carboxylic acid.
urea is used to produce L-arginine, urea-1-carboxylic acid.
L-citrulline is used to produce (N(omega)-L-arginino)succinic acid, L-ornithine, adenosine 5'-monophosphate, carbamoyl phosphate.
N-methylhydantoin is used to produce creatinine.
L-arginine is used to produce (N(omega)-L-arginino)succinic acid, L-ornithine, urea.
Each of 1,4-benzoquinone, L-proline is used to produce C03912, hydroquinone.
N(2)-acetyl-L-ornithine is used to produce L-ornithine, N-Acetyl-L-glutamate.
Each of spermidine, 5'-S-methyl-5'-thioadenosine is used to produce S-adenosylmethioninamine, putrescine.
creatinine is used to produce N-methylhydantoin, ammonia.
N-acetyl-L-gamma-glutamyl phosphate is used to produce ATP, N-Acetyl-L-glutamate.
L-aspartic acid is used to produce (N(omega)-L-arginino)succinic acid, adenosine 5'-monophosphate.
putrescine is used to produce L-ornithine; 5'-S-methyl-5'-thioadenosine, spermidine [PMID 2069720].
L-glutamic 5-semialdehyde is used to produce 2-oxoglutaric acid, L-ornithine [PMID 1737786]; L-glutamic acid.
N-Acetyl-L-glutamate is used to produce L-glutamic acid, N(2)-acetyl-L-ornithine, N-acetyl-L-gamma-glutamyl phosphate, acetyl-CoA.
hydrogencarbonate is used to produce urea-1-carboxylic acid.
hydroquinone is used to produce 1,4-benzoquinone, L-proline.
carbamoyl phosphate is used to produce L-citrulline [PMID 6372096, 11237854].
4-aminobutanal is used to produce gamma-aminobutyric acid.
L-gamma-glutamyl phosphate is used to produce ATP, L-glutamic acid.
fumaric acid is used to produce (N(omega)-L-arginino)succinic acid.
4-guanidinobutanamide is used to produce 4-guanidinobutanoic acid, ammonia.
Hydroxyproline is used to produce C04281.
L-4-hydroxyglutamic semialdehyde is used to produce C05947.
2-oxoglutaric acid is used to produce C05946, L-glutamic acid; L-glutamic 5-semialdehyde [PMID 1737786, 6819292, 9514741].
C03912 is used to produce 1,4-benzoquinone, L-glutamic acid, L-proline.
C05946 is used to produce 2-oxoglutaric acid, C05947.
C04281 is used to produce C05947, Hydroxyproline.
C05947 is used to produce C04281, C05946, L-glutamic acid.
4-acetamidobutanal is used to produce 4-Acetamidobutanoate.
urea-1-carboxylic acid is used to produce ATP, ammonia, hydrogencarbonate, urea.
AMD2 controls production of 4-guanidinobutanoic acid, ammonia.
ARG1 controls production of (N(omega)-L-arginino)succinic acid, L-aspartic acid, L-citrulline, adenosine 5'-monophosphate.
ARG2 controls production of L-glutamic acid, N-Acetyl-L-glutamate, acetyl-CoA, coenzyme A.
PRO1 controls production of L-gamma-glutamyl phosphate, L-glutamic acid.
coenzyme A reacts with N-Acetyl-L-glutamate.
acetyl-CoA reacts with L-glutamic acid.
S-adenosylmethioninamine reacts with carbon dioxide; putrescine [PMID 2069720].
(N(omega)-L-arginino)succinic acid reacts with adenosine 5'-monophosphate, diphosphoric acid.
L-ornithine reacts with N-Acetyl-L-glutamate, urea; carbamoyl phosphate [PMID 6372096, 11237854]; 2-oxoglutaric acid [PMID 1737786, 6819292, 9514741].
L-glutamic acid reacts with C05946, L-glutamic 5-semialdehyde, N(2)-acetyl-L-ornithine, ammonia.
adenosine 5'-monophosphate reacts with diphosphoric acid.
ammonia reacts with 2-oxoglutaric acid, N-methylhydantoin, carbon dioxide.
urea reacts with hydrogencarbonate.
L-citrulline reacts with L-aspartic acid, phosphoric acid.
L-arginine reacts with fumaric acid.
1,4-benzoquinone reacts with L-proline.
carbon dioxide reacts with putrescine.
spermidine reacts with 5'-S-methyl-5'-thioadenosine.
ADP reacts with L-gamma-glutamyl phosphate, N-acetyl-L-gamma-glutamyl phosphate, urea-1-carboxylic acid.
hydroquinone reacts with C03912.
phosphoric acid reacts with urea-1-carboxylic acid.
2-oxoglutaric acid reacts with C05947.

Genes (4): AMD2, ARG1, ARG2, PRO1
Small molecules (49): (N(omega)-L-arginino)succinic acid; 1,4-benzoquinone; 2-oxoglutaric acid; 4-Acetamidobutanoate; 4-acetamidobutanal; 4-aminobutanal; 4-guanidinobutanamide; 4-guanidinobutanoic acid; 5'-S-methyl-5'-thioadenosine; ADP; ATP; C03912; C04281; C05946; C05947; Hydroxyproline; L-4-hydroxyglutamic semialdehyde; L-arginine; L-aspartic acid; L-citrulline; L-gamma-glutamyl phosphate; L-glutamic 5-semialdehyde; L-glutamic acid; L-glutamine; L-ornithine; L-proline; N(2)-acetyl-L-ornithine; N-Acetyl-L-glutamate; N-acetyl-L-gamma-glutamyl phosphate; N-methylhydantoin; S-adenosyl-L-methionine; S-adenosylmethioninamine; acetyl-CoA; adenosine 5'-monophosphate; ammonia; carbamoyl phosphate; carbon dioxide; coenzyme A; creatinine; diphosphoric acid; fumaric acid; gamma-aminobutyric acid; hydrogencarbonate; hydroquinone; phosphoric acid; putrescine; spermidine; urea; urea-1-carboxylic acid

Pathway: Arginine and proline metabolism
Linked maps: Alanine, aspartate and glutamate metabolism; Aminoacyl-tRNA biosynthesis; Citrate cycle (TCA cycle); D-Arginine and D-ornithine metabolism; Pyrimidine metabolism; Tropane, piperidine and pyridine alkaloid biosynthesis; beta-Alanine metabolism